MNXR178323: RXN-9260.c

Reaction: (E)-4-coumarate (MNXM1370019) = 2,4-dihydroxycinnamate (MNXM468714)
Not balanced or not checked.

The same reaction in each source database:
- ModelSEED rxn28461 (RXN-9260.c): 4-Coumarate = 2,4-dihydroxycinnamate
